MBTPS1 (membrane-bound transcription factor peptidase, site 1)
Signalling relations curated in SPIKE. Organism: Homo sapiens.

Interacts with: CANX (IP) [PMID 16189514]